7,8-dihydroneopterin triphosphate biosynthesis in Escherichia fergusonii (strain ATCC 35469 / DSM 13698 / CCUG 18766 / IAM 14443 / JCM 21226 / LMG 7866 / NBRC 102419 / NCTC 12128 / CDC 0568-73)

Class: Cofactor biosynthesis

Sub-pathway: 7,8-dihydroneopterin triphosphate from GTP
Step 1 of 1: GTP cyclohydrolase 1, gene folE (EFER_2238), UniProt B7LVB3, EC 3.5.4.16
  GTP + H2O = 7,8-dihydroneopterin 3'-triphosphate + formate + H(+) [RHEA:17473]
  Evidence for the pathway: by sequence model
